Organism: Gallus gallus

Steps in order:

(1) Antigen bound antibody interacts with C1complement complex
Complement protein C1q binds either to antibody-antigen complexes or directly to the surfaces of certain pathogens (Ebenbichier CF et al. 1991, Ikeda F et al. 1998, Spiller OB & Morgan BP 1998). C1q belongs to the family of collectins, which contain both lectin and collagen-like domains. It has six globular subunits linked by their collagen tails. Each of the six C1q subunits is composed of three polypeptide chains - A, B and C. The serine protease subunits C1r and C1s form a Ca2+-dependent C1s-C1r-C1r-C1s tetramer that is thought to be bent around the collageneous tail of C1q to form the C1 complex (Arlaud GJ et al. 2001).
Chicken C1q (chC1q) was purified from chicken serum. Like its human counterpart chC1q has a structure with six globular subunits. Sequences of chicken C1qA, C1qB and C1qC chains were identified on the same chromosome and show 44, 53 and 58% amino acid sequence identity to their human counterparts respectively. Chicken C1q was shown to generate full C1 hemolytic activity when assayed with human complement subcomponents C1r and C1s (Yonemasu & Sasaki 1986).
Predicted chicken C1s and C1r share 56% and 58% sequence identity with human C1s and C1r respectively.
C1q:pro-C1r:pro-C1s [extracellular region] + Antigen:IgM [plasma membrane] → IgM:Antigen:C1q:pro-C1r:pro-C1s [plasma membrane]
Where:
  C1q:pro-C1r:pro-C1s = complex of 6 Ca2+, C1Q molecule, pro-(C1s:C1r:C1r:C1s)
  C1Q molecule = complex of 6 C1Q subunit
  C1Q subunit = complex of C1QB(1-248), C1QC(1-247), C1QA(18-243)
  pro-(C1s:C1r:C1r:C1s) = complex of 2 pro-C1r, 2 pro-C1s (RCJMB04_11h6)
  Antigen:IgM = complex of Antigen, IgM pentamer
  IgM pentamer = complex of 5 IgM, IGJ
  IgM = complex of 2 Ig heavy chain, 2 Immunoglobulin Lambda
  Ig heavy chain = complex of VH1, Ig mu chain C region (Unknown)
  Immunoglobulin Lambda = complex of Ig lambda chain C region (Unknown), Ig lambda chain V-1 region (Unknown)
  IgM:Antigen:C1q:pro-C1r:pro-C1s = complex of Antigen, IgM pentamer, C1q:pro-C1r:pro-C1s
PMID: 9820553, 11414355, 3007627, 1744579, 9815210
Leads to: step 2

(2) Activation of C1r within the C1complement complex
Conformational changes in the C1 complex result in activation of C1r. The active form of C1r cleaves C1s to generate an active serine protease which, in turn, cleaves both complement C4 and C2.
This event was inferred from the curated human reaction.
IgM:Antigen:C1q:pro-C1r:pro-C1s → IgM:Antigen:C1q:C1r:pro-C1s
Location: plasma membrane
Enzyme or catalyst: IgM:Antigen:C1q:pro-C1r:pro-C1s, serine-type endopeptidase activity (active unit: pro-C1r) (EC 3.4.21.-)
Where:
  IgM:Antigen:C1q:C1r:pro-C1s = complex of Antigen, C1q:activated C1r:pro-C1s, IgM pentamer
  C1q:activated C1r:pro-C1s = complex of pro-C1s:C1r:C1r:pro-C1s, 6 Ca2+, C1Q molecule
  pro-C1s:C1r:C1r:pro-C1s = complex of 2 pro-C1s (RCJMB04_11h6), 2 processed C1r
  processed C1r = complex of C-terminal C1r, N-terminal C1r
PMID: 1249422
Leads to: step 3

(3) C1r activates C1s component within C1 complement complex
C1 complex undergoes conformational changes which result in activation of C1r. The active form of C1r cleaves C1s to generate an active serine protease which, in turn, cleaves both complement C4 and C2.
This event was inferred from the curated human reaction.
IgM:Antigen:C1q:C1r:pro-C1s → IgM:Antigen:activated C1qrs
Location: plasma membrane
Enzyme or catalyst: IgM:Antigen:C1q:C1r:pro-C1s, serine-type endopeptidase activity (active unit: processed C1r) (EC 3.4.21.-)
Where:
  IgM:Antigen:activated C1qrs = complex of Antigen, C1q:activated C1r:activated C1s, IgM pentamer
  C1q:activated C1r:activated C1s = complex of pro-C1s:C1r:C1r:pro-C1s, 6 Ca2+, C1Q molecule
PMID: 814163
Leads on, in another pathway, to: Cleavage of factor B to form classical C3 convertase; Proteolytic cleavage of complement factor C4

Genes (8): C1QA, C1QB, C1QC, C1R, IGJ, RCJMB04_11h6, Unknown, VH1

Pathway: Classical antibody-mediated complement activation
Reactome R-GGA-2132286; GO: complement activation, classical pathway (GO:0006958)

Part of: Creation of classical C3 convertase

In mammals, the classical pathway is initiated by binding of antibody molecules (IgM or IgG) to an antigen, followed by binding of complement protein C1q. Two molecules each of C1r and C1s bind to C1q to form an active C1 complex. The activated C1 complex cleaves C4 to generate C4a and C4b. C4b fragment binds the nearby target cell surface. The activated C1 complex then cleaves and activates C2 which has bound to C4b, yielding a C4b:C2a complex (C3 convertase). C3 convertase, in turn, cleaves the third component of complement C3 to form C3a and C3b. A single C3 convertase can generate hundreds molecules of C3b, which can directly bind to the target surface. Opsonization with C3b fragments mark the target cell for phagocytosis. C3b can also bind to the C3 convertase yielding C5 convertase (C4b:C2a:C3b), which cleaves C5 into C5a and C5b. C5b is an active fragment which initiates a membrane attack complex (MAC) formation (Janeway CA et al. 2001).